Polypeptide chain elongation in Shewanella sp. (strain MR-4)

Class: Protein biosynthesis

Member: Elongation factor P, gene efp (Shewmr4_2038), UniProt Q0HIK6
  Location: Cytoplasm
  Function: Involved in peptide bond synthesis. Stimulates efficient translation and peptide-bond synthesis on native or reconstituted 70S ribosomes in vitro. Probably functions indirectly by altering the affinity of the ribosome for aminoacyl-tRNA, thus increasing their reactivity as acceptors for peptidyl transferase.
  Evidence for the pathway: by sequence model
